iAPECO1_1312: Tranpsort, Inner Membrane
Organism: Escherichia coli APEC O1
1 reaction and 1 gene.

1. L-galactonate transport via proton symport (periplasm)
   L-Galactonate [periplasm] + H+ [periplasm] => L-Galactonate [cytosol] + H+ [cytosol]
   Genes: APECO1_RS22600